MNXR194349: reaction in the MetaNetX namespace

Reaction: 1-hexadecanoyl-2-(9Z,12Z-octadecadienoyl)-sn-glycero-3-phosphoethanolamine + 1'-[1,2-di-(9Z,12Z-octadecadienoyl)-sn-glycero-3-phospho]-3'-[1-(9Z,12Z-octadecadienoyl)-sn-glycero-3-phospho]-glycerol = 1-hexadecanoyl-sn-glycero-3-phosphoethanolamine + 1',3'-bis-[1,2-di-(9Z,12Z-octadecadienoyl)-sn-glycero-3-phospho]-glycerol
Mass and charge balanced.
Compounds:
- 1-hexadecanoyl-2-(9Z,12Z-octadecadienoyl)-sn-glycero-3-phosphoethanolamine (MNXM32503; chebi:73008), C39H74NO8P, charge 0, SMILES CCCCC/C=C\C/C=C\CCCCCCCC(=O)O[C@H](COC(=O)CCCCCCCCCCCCCCC)COP(=O)([O-])OCC[NH3+]
- 1'-[1,2-di-(9Z,12Z-octadecadienoyl)-sn-glycero-3-phospho]-3'-[1-(9Z,12Z-octadecadienoyl)-sn-glycero-3-phospho]-glycerol (MNXM47066; chebi:83580), C63H110O16P2, charge -2, SMILES CCCCC/C=C\C/C=C\CCCCCCCC(=O)OC[C@@H](O)COP(=O)([O-])OCC(O)COP(=O)([O-])OC[C@@H](COC(=O)CCCCCCC/C=C\C/C=C\CCCCC)OC(=O)CCCCCCC/C=C\C/C=C\CCCCC
- 1-hexadecanoyl-sn-glycero-3-phosphoethanolamine (MNXM32511; chebi:73004), C21H44NO7P, charge 0, SMILES CCCCCCCCCCCCCCCC(=O)OC[C@@H](O)COP(=O)([O-])OCC[NH3+]
- 1',3'-bis-[1,2-di-(9Z,12Z-octadecadienoyl)-sn-glycero-3-phospho]-glycerol (MNXM47092; chebi:83581), C81H140O17P2, charge -2, SMILES CCCCC/C=C\C/C=C\CCCCCCCC(=O)OC[C@H](COP(=O)([O-])OCC(O)COP(=O)([O-])OC[C@@H](COC(=O)CCCCCCC/C=C\C/C=C\CCCCC)OC(=O)CCCCCCC/C=C\C/C=C\CCCCC)OC(=O)CCCCCCC/C=C\C/C=C\CCCCC

The same reaction in each source database:
- Rhea 65040: 1-hexadecanoyl-2-(9Z,12Z-octadecadienoyl)-sn-glycero-3-phosphoethanolamine + 1'-[1,2-di-(9Z,12Z-octadecadienoyl)-sn-glycero-3-phospho]-3'-[1-(9Z,12Z-octadecadienoyl)-sn-glycero-3-phospho]-glycerol = 1',3'-bis-[1,2-di-(9Z,12Z-octadecadienoyl)-sn-glycero-3-phospho]-glycerol + 1-hexadecanoyl-sn-glycero-3-phosphoethanolamine
